Organism: Homo sapiens
Source: PhosphoSitePlus regulatory sites

Modified sites with a known effect (4):
- S50 phosphorylation: NKKARLRsIFPGGGD | process: cytoskeletal reorganization | note: Mutation of any of the 4 serines/threonines to alanine reduced the AILIM/ICOS-induced elongation ratio in activated T cells.  Three sites are believed to be autophosphorylation sites, and one is believed to be an Akt1 site.  Treatment with Akt inhibitor shows a reduction in this elongation ratio. | PMID 17077177
- S154 phosphorylation: VNNQKYMsFTSGDKS | process: carcinogenesis, induced; cell adhesion, induced; apoptosis, inhibited; cytoskeletal reorganization; signaling pathway regulation | note: Mutation of any of the 4 serines/threonines to alanine reduced the AILIM/ICOS-induced elongation ratio in activated T cells.  Three sites are believed to be autophosphorylation sites, and one is believed to be an Akt1 site.  Treatment with Akt inhibitor shows a reduction in this elongation ratio.; induces the MAPK pathway | PMID 17077177; 36319849
- S259 phosphorylation: TDRQRKKsKMTDEEI | process: cytoskeletal reorganization | note: Mutation of any of the 4 serines/threonines to alanine reduced the AILIM/ICOS-induced elongation ratio in activated T cells.  Three sites are believed to be autophosphorylation sites, and one is believed to be an Akt1 site.  Treatment with Akt inhibitor shows a reduction in this elongation ratio. | PMID 17077177
- T436 phosphorylation: PEQSKRStMVGTPYW | domain Pkinase | process: cytoskeletal reorganization | note: Mutation of any of the 4 serines/threonines to alanine reduced the AILIM/ICOS-induced elongation ratio in activated T cells.  Three sites are believed to be autophosphorylation sites, and one is believed to be an Akt1 site.  Treatment with Akt inhibitor shows a reduction in this elongation ratio. | PMID 17077177

Protein: PAK3 (p21 (RAC1) activated kinase 3)
Protein type: EC 2.7.11.1; KINASE; Kinase, protein; Protein kinase, STE; Protein kinase, Ser/Thr (non-receptor)
UniProt: O75914
